Organism: Granulibacter bethesdensis (strain ATCC BAA-1260 / CGDNIH1)

Sub-pathway: 3-deoxy-D-manno-octulosonate from D-ribulose 5-phosphate
Step 2 of 3: 2-dehydro-3-deoxyphosphooctonate aldolase, gene kdsA (GbCGDNIH1_0829), UniProt Q0BTX5, EC 2.5.1.55
  D-arabinose 5-phosphate + phosphoenolpyruvate + H2O = 3-deoxy-alpha-D-manno-2-octulosonate-8-phosphate + phosphate [RHEA:14053]
  Location: Cytoplasm
  Evidence for the pathway: by sequence model

Pathway: 3-deoxy-D-manno-octulosonate biosynthesis (carbohydrate biosynthesis) in Granulibacter bethesdensis (strain ATCC BAA-1260 / CGDNIH1).
